Subunit: DICER1
Organism: Homo sapiens

Complexes listed under this subunit:
DICER1 x3 [PDB; PDB:2eb1, PDB:4ngf]
RISC-loading complex, PRKRA variant: PRKRA, DICER1 [ComplexPortal; PMID 23661684, 14755292]
RISC-loading complex, TARBP2 variant: TARBP2 x2, DICER1 x2 [ComplexPortal, PDB, hu.MAP, hu.MAP2, hu.MAP3; PMID 23661684, 19836333, 16271387, 14755292, 18178619, 19820710; PDB:5zal, PDB:4WYQ, PDB:5zak, PDB:4wyq, PDB:5zam]